# Ras GTPase-activating protein 1 (RASA1, UniProt P20936)

Organism: Homo sapiens

## Regulation
Ras GTPase-activating protein 1 activates (+) GTPase HRas with GDP, Phosphate
Epidermal growth factor receptor activates (+) Ras GTPase-activating protein 1

## Function
Inhibitory regulator of the Ras-cyclic AMP pathway. Stimulates the GTPase of normal but not oncogenic Ras p21; this stimulation may be further increased in the presence of NCK1.